MIBiG BGC0000164: tetronomycin

Organism: Streptomyces sp. NRRL 11266 (NCBI taxon 299254)
Biosynthetic class: PKS
Locus: AB193609.1
Annotation: completeness unknown, quality questionable.

Compounds
- tetronomycin: C34H49NaO8, 608.3325 Da; SMILES C[C@H]1CCC[C@H]([C@@H]1[C@@H](C)C(=O)C2=C(C(=C)OC2=O)[O-])/C=C(\CO)/[C@@H]3[C@H](CC[C@@H](O3)/C=C/C[C@@H]4CC[C@H](O4)[C@@H](C)OC)C.[Na+]; bioactivity: antibacterial, antifungal; database ids pubchem:44472823

Genes, in cluster order
- tmn3 (BAE93717.1; 300 aa, - strand): putative transcriptional regulator, LuxR family. predicted role: regulatory
- tmn4 (BAE93718.1; 155 aa, + strand): hypothetical protein
- tmn5 (BAE93719.1; 910 aa, + strand): putative transcriptional regulator, LuxR family. predicted role: regulatory
- tmn6 (BAE93720.1; 263 aa, + strand): putative type II thioesterase. predicted role: biosynthetic, additional; domain order Thioesterase
- tmn7a (BAF73715.1; 75 aa, + strand): acyl carrier protein. predicted role: biosynthetic, additional; domain order PP-binding
- tmn7 (BAE93721.1; 292 aa, + strand): putative 2-oxoacid dehydrogenases acyltransferase
- tmnA1 (BAE93722.1; 4872 aa, - strand): type I polyketide synthase. predicted role: biosynthetic; domain order PKS_KS(Hybrid-KS) - PKS_AT - ACP - PKS_KS(Modular-KS) - PKS_AT - PKS_DH - PKS_KR - PKS_PP - PKS_KS(Modular-KS) - PKS_AT - PKS_DH - PKS_ER - PKS_KR - PKS_PP - PKS_Docking_Cterm
- tmn10 (BAE93723.1; 223 aa, - strand): putative DedA family membrane-associated protein. predicted role: other
- tmn8 (BAF73716.1; 190 aa, - strand): putative ribosomal protein L15P
- tmn9 (BAE93724.1; 500 aa, - strand): putative FAD-dependent monooxygenase. predicted role: biosynthetic, additional
- tmnVI (BAE93725.1; 1574 aa, - strand): type I polyketide synthase. predicted role: biosynthetic; domain order PKS_Docking_Nterm - PKS_KS(Modular-KS) - PKS_AT - PKS_KR - PKS_PP
- tmnB (BAE93726.1; 141 aa, - strand): probable epoxide hydrolase
- tmn12 (BAE93727.1; 300 aa, + strand): putative methyltransferase. predicted role: biosynthetic, additional; domain order oMT
- tmnAII (BAE93728.1; 1658 aa, + strand): type I polyketide synthase. predicted role: biosynthetic; domain order PKS_Docking_Nterm - PKS_KS(Modular-KS) - PKS_AT - PKS_KR - PKS_PP - PKS_Docking_Cterm
- tmnAIII (BAE93729.1; 3408 aa, + strand): type I polyketide synthase. predicted role: biosynthetic; domain order PKS_Docking_Nterm - PKS_KS(Modular-KS) - PKS_AT - PKS_DH - PKS_KR - PKS_PP - PKS_KS(Modular-KS) - PKS_AT - PKS_KR - ACP - PKS_Docking_Cterm
- tmnAIV (BAE93730.1; 5657 aa, + strand): type I polyketide synthase. predicted role: biosynthetic; domain order PKS_Docking_Nterm - PKS_KS(Modular-KS) - PKS_AT - PKS_DH - PKS_ER - PKS_KR - PKS_PP - PKS_KS(Modular-KS) - PKS_AT - PKS_DH - PKS_KR - ACP - PKS_KS(Modular-KS) - PKS_AT - PKS_DH - PKS_KR - ACP - PKS_Docking_Cterm
- tmnAV (BAE93731.1; 5963 aa, + strand): type I polyketide synthase. predicted role: biosynthetic; domain order PKS_Docking_Nterm - PKS_KS(Modular-KS) - PKS_AT - PKS_DH - PKS_ER - PKS_KR - ACP - PKS_KS(Modular-KS) - PKS_AT - PKS_DH - PKS_ER - PKS_KR - PKS_PP - PKS_KS(Modular-KS) - PKS_AT - PKS_DH - PKS_KR - ACP - PKS_Docking_Cterm
- tmnC (BAE93732.1; 473 aa, - strand): putative tetronomycin epoxidase. predicted role: biosynthetic, additional
- tmn14a (BAE93733.1; 80 aa, + strand): putative ferredoxin. predicted role: other
- tmn14 (BAE93734.1; 400 aa, + strand): putative cytochrome P450-like protein. predicted role: biosynthetic, additional; domains p450
- tmn15 (BAE93735.1; 346 aa, + strand): putative 3-oxoacyl-(acyl-carrier-protein) synthase III. predicted role: biosynthetic, additional; domains fabH
- tmn16 (BAE93736.1; 633 aa, + strand): hypothetical protein. predicted role: biosynthetic, additional; domain order FkbH
- tmn17 (BAE93737.1; 345 aa, + strand): putative hydrolase or acyltransferase. predicted role: biosynthetic, additional; domains PF00561
- tmn18 (BAE93738.1; 256 aa, + strand): putative pathway specific activator. predicted role: regulatory
- tmnDII (BAE93739.1; 1508 aa, - strand): type I polyketide synthase-related protein. predicted role: biosynthetic, additional; domain order PKS_KS(Hybrid-KS) - PKS_DH - PKS_PP - Thioesterase
- tmnDI (BAE93740.1; 2488 aa, - strand): type I polyketide synthase-related protein. predicted role: biosynthetic; domain order PKS_AT - PKS_PP - PKS_KS(Trans-AT-KS) - Trans-AT_docking - PKS_PP - PKS_KS(Trans-AT-KS) - Trans-AT_docking - PKS_PP - PKS_KR
- tmn20 (BAE93741.1; 584 aa, + strand): putative acyltransferase family protein. predicted role: biosynthetic, additional; domain order CAL_domain
- tmn21 (BAE93742.1; 232 aa, - strand): putative TetR-family transcriptional regulator. predicted role: regulatory
- tmn22 (BAE93743.1; 367 aa, - strand): putative membrane protein
- tmn23 (BAE93744.1; 530 aa, + strand): hypothetical protein. predicted role: biosynthetic, additional; domain order ACPS
- tmn24 (BAE93745.1; 415 aa, + strand): hypothetical protein. predicted role: biosynthetic, additional
- tmn25 (BAE93746.1; 663 aa, + strand): hypothetical protein
- tmn26 (BAE93747.1; 235 aa, + strand): hypothetical protein

References: PMID 18404760